Reaction: Glutathione isopropyl ester-methylglyoxal hemithioacetal <-> S-Lactoylglutathionyl isopropyl ester (SABIO-RK)

Homo sapiens: lactoylglutathione lyase (EC 4.4.1.5).
  Glutathione isopropyl ester-methylglyoxal hemithioacetal => S-Lactoylglutathionyl isopropyl ester; rate law Michaelis-Menten; recombinant; pH 7, 27 °C; concentration(unknown compound) 0 to 2e-07 M, kcat/Km(Glutathione isopropyl ester-methylglyoxal hemithioacetal) 4.2e+06 M^-1 s^-1, Km(Glutathione isopropyl ester-methylglyoxal hemithioacetal) 5.3e-05 ± 4e-06 M, kcat 222 ± 7 s^-1
Leishmania major: lactoylglutathione lyase (EC 4.4.1.5).
  Glutathione isopropyl ester-methylglyoxal hemithioacetal => S-Lactoylglutathionyl isopropyl ester; rate law Michaelis-Menten; recombinant; pH 7, 27 °C; concentration(unknown compound) 0 to 2e-07 M, kcat 1170 ± 70 s^-1, Km(Glutathione isopropyl ester-methylglyoxal hemithioacetal) 0.0003 ± 3e-05 M, kcat/Km(Glutathione isopropyl ester-methylglyoxal hemithioacetal) 3.9e+06 M^-1 s^-1